CDC19 (SGD:S000000036)
GO-CAM causal activity model. Organism: Saccharomyces cerevisiae S288C.

Annotated activities:
- CDC19 acts in glycolytic process [PMID 323230]
- CDC19 has pyruvate kinase activity [PMID 323230]
Other statements:
- CDC19 (located in cytoplasm) [PMID 14718557]
- CDC19 (located in plasma membrane) [PMID 16622836]